GSK 8470
Homo sapiens, Comparative Toxicogenomics Database, MeSH C516216

GSK 8470 results in increased expression of mRNA:
- NR0B2 (PMID 17154495)

Interactions in context:
- GSK 8470 promotes the reaction [NR5A2 protein results in increased expression of NR0B2 mRNA] (PMID 17154495)
- GSK 8470 binds to and results in increased activity of NR5A1 protein (PMID 17154495)
- GSK 8470 binds to and results in increased activity of NR5A2 protein (PMID 17154495)
